Reaction: H+ + H2O2 + alpha-NADH <-> 2 H2O + alpha-NAD+ (SABIO-RK)

Enterococcus faecalis: NADH peroxidase (EC 1.11.1.1), npr (P37062). Source: Kinetic mechanism and nucleotide specificity of NADH peroxidase (PMID 3124762).
  - alpha-NADH + H2O2 + H+ => H2O + alpha-NAD+; rate law Michaelis-Menten; pH 7.5, 25 °C; concentration(H2O2) 0.001 M, Vmax 7.333e-06 mol s^-1 g^-1, Km(alpha-NADH) 7.6e-05 M